# Galactorrhea
KEGG disease H01607
Category: Reproductive system disease

Galactorrhea is a discharge of milk or a milk-like secretion from the breast in the absence of parturition or beyond six months' post-partum in a nonbreastfeeding woman. The condition is more common in women who are 20 to 35 years of age and in previously parous women. It is less common in children and nulligravid women. Galactorrhea also can occur in men. After infancy, galactorrhea usually is medication-induced. The most common pathologic cause of galactorrhea is a pituitary tumor. Other causes include hypothalamic and pituitary stalk lesions, neurogenic stimulation, thyroid disorders, and chronic renal failure. Tests for pregnancy, serum prolactin level and serum thyroid-stimulating hormone level, and magnetic resonance imaging are important diagnostic tools that should be employed when clinically indicated. The decision to treat patients with galactorrhea is based on the serum prolactin level, the severity of galactorrhea, and the patient's fertility desires. Dopamine agonists are the treatment of choice in most patients with hyperprolactinemic disorders. Medications causing hyperprolactinemia should be discontinued or replaced with a medication from a similar class with lower potential for causing hyperprolactinemia. For women who cannot breastfeed after childbirth for some reasons, various pharmacologic and nonpharmacologic interventions have been used to suppress lactation and relieve associated symptoms. Pharmacological options mainly involve dopamine agonist medications.

[Classification]
  Human diseases in ICD-11 classification > 18 Pregnancy, childbirth or the puerperium > Complications predominantly related to the puerperium > JB46  Certain specified disorders of breast or lactation associated with childbirth

[Comment]
  See also H01388

[Cross-references]
  ICD-11: JB46.6
  MeSH: D005687

[References]
  Huang W and Molitch ME. Evaluation and management of galactorrhea. Am Fam Physician 85:1073-80 (2012)
  Leung AK and Pacaud D. Diagnosis and management of galactorrhea. Am Fam Physician 70:543-50 (2004)
  Pena KS and Rosenfeld JA. Evaluation and treatment of galactorrhea. Am Fam Physician 63:1763-70 (2001)
  Snellen M et al. Pharmacological lactation suppression with D2 receptor agonists and risk of postpartum psychosis: A systematic review. Aust N Z J Obstet Gynaecol 56:336-40 (2016) doi:10.1111/ajo.12479
